catechol degradation to β-ketoadipate

Source: MetaCyc pathway diagram

Processes:
1. catechol + O2 => 2 H+ + cis,cis-muconate
   catalysed by: CatA; SalD
2. cis,cis-muconate + H+ => (+)-muconolactone
   catalysed by: chloromuconate cycloisomerase; SalC; CatB
3. (+)-muconolactone => (4,5-dihydro-5-oxofuran-2-yl)-acetate
   catalysed by: CatC
4. H2O + (4,5-dihydro-5-oxofuran-2-yl)-acetate => 3-oxoadipate + H+
   catalysed by: PcaD

Identifier: CATECHOL-ORTHO-CLEAVAGE-PWY
